Pathway figure: Formation and molecular features of extracellular vesicles
Paper: Extracellular vesicles in Graves’ disease and Graves’ orbitopathy: immunoregulatory mechanisms, biomarkers, and therapeutic potentials. Yuqing Chen, et al. Front Immunol. 2026 Jan 30;17(NA). PMC12901441, F1
Automatic matches of the figure's words to Homo sapiens gene names (unchecked): CD9, CD63, CD81, TSG101

Caption: Formation and molecular features of extracellular vesicles. Exosomes (40–160 nm) are generated through the endosomal pathway, involving early endosomes, MVBs, and secretion through membrane fusion. The microvesicles are formed through direct budding from plasma membrane. Both types carry functional molecules, such as DNA, mRNA, non-coding RNA, and proteins. Common exosome markers include CD9, TSG101, CD81, CD63, ALIX, Hsp60, and Hsp90, which help define their identity and biological functions
